The 10 TMS Uncharacterized DUF2776 (DUF2776) Family (TC 9.B.245)
============================================================

Transporter Classification Database family. Class 9: Incompletely Characterized Transport Systems; subclass 9.B: Putative transport proteins. 3 transport systems.

9.B.245.1.1  DUF2776 protein of 348 aas and 10 TMSs in a 4 + 2 + 4 arrangement.
  Example: DUF3776 protein of Alistipes timonensis
  Protein: WP_010260027.1 - DUF2776 domain-containing protein - Alistipes timonensis - 10 TMS

9.B.245.1.2  Uncharacterized inner membrane protein, YhiM, that confers acid, heat and osmotic pressure resistance; of 350 aas and 10 TMSs (Anderson et al. 2017). This protein may play a role in cobalamin biosynthesis (see TC# 9.B.125.1.2).
  Example: YhiM of Escherichia coli
  Protein: yhiM (P37630) - Inner membrane protein YhiM - Escherichia coli (strain K12) - 10 TMS - Cell inner membrane / Multi-pass membrane protein

9.B.245.1.5  Uncharacterized DUF2776 protein of 351 aas and 10 TMSs in a 4 + 2 + 4 TMS arrangement.
  Example: UP of Aeriscardovia sp. (gut metagenome)
  Protein: MBQ1273715.1 - DUF2776 family protein - Aeriscardovia sp. - 10 TMS